HYAL6P (Homo sapiens): relations recorded in Comparative Toxicogenomics Database

HYAL6P is affected by aflatoxin B1 [PMID 27153756].